# LRP2
Organism: Homo sapiens
Protein name: Low-density lipoprotein receptor-related protein 2

Receptors in cell-cell communication lists:
1. CUBN (Cubilin): listed by Baccin 2019 (via LIANA); most lists have ligand and receptor the other way round
2. LRPAP1 (Alpha-2-macroglobulin receptor-associated protein): listed by Baccin 2019 (via LIANA); most lists have ligand and receptor the other way round
3. PTCH1+SMO: listed by OmniPath ligrecextra; stimulation
4. PTCH2+SMO: listed by OmniPath ligrecextra; stimulation